MNXR101653: Mannosyl-oligosaccharide 1,2-alpha-mannosidase, Golgi apparatus

Reaction: D-mannose + (alpha-D-mannosyl)7-beta-D-mannosyl-diacetylchitobiosyl-L-asparagine, isoform C (protein) = (alpha-D-mannosyl)8-beta-D-mannosyl-diacetylchitobiosyl-L-asparagine (protein) + H2O
Not balanced or not checked.
Compounds:
- D-mannose (MNXM1364107; chebi:4208), C6H12O6, charge 0, SMILES OC[C@H]1OC(O)[C@@H](O)[C@@H](O)[C@@H]1O
- (alpha-D-mannosyl)7-beta-D-mannosyl-diacetylchitobiosyl-L-asparagine, isoform C (protein) (MNXM9454; biggM:m7masnC)
- (alpha-D-mannosyl)8-beta-D-mannosyl-diacetylchitobiosyl-L-asparagine (protein) (MNXM6015; biggM:m8masn)
- H2O (WATER; mnx:WATER), H2O, charge 0, SMILES [H]O[H]

The same reaction in each source database:
- BiGG MM8Cg (Mannosyl-oligosaccharide 1,2-alpha-mannosidase, Golgi apparatus): (alpha-D-mannosyl)7-beta-D-mannosyl-diacetylchitobiosyl-L-asparagine, isoform C (protein) + D-Mannose = H2O H2O + (alpha-D-mannosyl)8-beta-D-mannosyl-diacetylchitobiosyl-L-asparagine (protein)
